Enzyme: Epha8
Organism: Mus musculus
Source: iPTMnet
Note: the organism is that of the substrates

Substrates (phosphorylation sites) (1):
- Epha8 (Eph receptor A8): Y615 (UniProt); Y838 (UniProt); PMID 10498895
